Category: Hypoparathyroidism, Autosomal Recessive
Organism: Homo sapiens
Source: DisGeNet, disease

Members (2):
- GCM2, PTH